SynGO synapse annotation of Crtc1
Organism: Rattus norvegicus
Type: Gene Ontology causal activity model
Rationale: CRTC1 localizes in dendritic spines and translocates to the nucleus upon bicuculline application, which requires functional AMPA and NMDA receptors. This process occurs in excitatory but not GAD67 positive neurons. In organotypic and acute slices, translocation of CRTC1 is also found after induction of cLTP or theta pulse stimulation. In both cases, the observation was made in the CA1 region. Reduction of CRTC1 levels by means of a siRNA affected the CREB-induced expression of some but not all genes.. Experimental description: -Rodent hippocampal neurons were dissected from either newborn (P0) rat or mice. Antibodies that specifically recognize CRTC1 were used to stain cultured rat hippocampal neurons (21 DIV). -Acute hippocampal slices were obtained from 8- to 16-week-old C57-Bl6 mice

Annotated activities:
1. activity of Crtc1 [PMID 22770221]
   part of: postsynapse to nucleus signaling pathway (occurs in glutamatergic synapse (part of hippocampal formation)) [PMID 22770221]

Gene products: Crtc1